Relations of Homo sapiens MTMR9 in Comparative Toxicogenomics Database, through Pathway Commons
Pathway Commons computed the links between genes from records about chemicals. Many just mean that two genes share a chemical or a treatment in the cited papers.

MTMR9 has its state changed by AQP7 [PMID 11972053, 32406909]; AQP9 [PMID 11972053, 19341753, 32406909]; AS3MT [PMID 28537708, 32406909]; CTSL [PMID 23968587, 32406909]; GSTO1 [PMID 16930657, 32406909]; PNP [PMID 12928150, 19248796, 32406909]; SLCO1B1 [PMID 16479312, 32406909].
MTMR9 is affected by 17beta-hydroxy-5alpha-androstan-3-one [PMID 29581250]; Arsenic [PMID 25304211]; N(alpha)-methyl-L-tryptophan [PMID 31054353]; Selenium [PMID 19244175]; Vitamin E [PMID 19244175]; all-trans-retinoic acid [PMID 23724009]; arsenite(3-) [PMID 32406909]; atrazine [PMID 22378314]; benzo[a]pyrene [PMID 22316170, 27901495]; copper(II) sulfate [PMID 19549813]; coumarin [PMID 35688186]; ivermectin [PMID 32959892]; paracetamol [PMID 21420995, 29067470]; quercetin [PMID 35688186]; urethane [PMID 28818685]; valproic acid [PMID 23179753].
MTMR9 is in a complex with G3BP1.